# CK2

Organism: Plasmodium falciparum
Source: iPTMnet
Note: the organism is that of the substrates

Substrates (phosphorylation sites) (1):
- RH2b (reticulocyte binding protein 2 homologue b): S3233 (UniProt); PMID 23544851
